VPS13A: pathway-derived functional interactions
Reactome functional interaction network. Organism: Homo sapiens.

- VPS13A is acted on by [expression control] FOXA2.